# hercynylcysteine S-oxide lyase
EC 4.4.1.36
Class: Lyases > Carbon-sulfur lyases > Carbon-sulfur lyases (only sub-subclass identified to date)
Systematic name: S-(hercyn-2-yl)-L-cysteine ergothioneine-hydroxysulfanolate-lyase
Also called: egtE (gene name)

Reaction
* S-(hercyn-2-yl)-L-cysteine S-oxide + reduced acceptor = ergothioneine + pyruvate + NH3 + acceptor (overall reaction)
* (1a) S-(hercyn-2-yl)-L-cysteine S-oxide + H2O = 2-(hydroxysulfanyl)hercynine + pyruvate + NH3
* (1b) 2-(hydroxysulfanyl)hercynine + reduced acceptor = ergothioneine + acceptor + H2O (spontaneous)

Reactions in KEGG
* S-(Hercyn-2-yl)-L-cysteine S-oxide + Reduced acceptor <=> Ergothioneine + Pyruvate + Ammonia + Acceptor (R11023)
* S-(Hercyn-2-yl)-L-cysteine S-oxide + H2O <=> 2-(Hydroxysulfanyl)hercynine + Pyruvate + Ammonia (R11864)
* 2-(Hydroxysulfanyl)hercynine + Reduced acceptor <=> Ergothioneine + Acceptor + H2O (R11865)

Substrates
* S-(hercyn-2-yl)-L-cysteine S-oxide; reduced acceptor; H2O; 2-(hydroxysulfanyl)hercynine

Products
* ergothioneine; pyruvate; NH3; acceptor; 2-(hydroxysulfanyl)hercynine; H2O

Pathways
* Histidine metabolism (map00340)
* Metabolic pathways (map01100)

Comment
* Contains pyridoxal 5'-phosphate. The enzyme, characterized from the bacterium Mycobacterium smegmatis, cayalyses the last step in the pathway of ergothioneine biosynthesis. The enzyme forms a 2-(hydroxysulfanyl)hercynine intermediate, which is reduced to ergothioneine non-enzymically by a thiol. In vitro, DTT can serve this function.

Orthologs
* hercynylcysteine S-oxide lyase (egtE, K18913)
* hercynylcysteine S-oxide lyase (EGT2, K20247)

History
* EC 4.4.1.36 created 2017

References
* Seebeck FP. In vitro reconstitution of Mycobacterial ergothioneine biosynthesis. J Am Chem Soc 132:6632-3 (2010) PMID:20420449
* Pluskal T et al. Genetic and metabolomic dissection of the ergothioneine and selenoneine biosynthetic pathway in the fission yeast, S. pombe, and construction of an overproduction system. PLoS One 9:e97774 (2014) PMID:24828577
* Song H et al. Mechanistic studies of a novel C-S lyase in ergothioneine biosynthesis: the involvement of a sulfenic acid intermediate. Sci Rep 5:11870 (2015) PMID:26149121
